Cohesin complex, incomplete (Rec8, Ss18I1)
Mus musculus, CORUM

Cohesin-complex proteins ensure that sister chomatids remain paired during meiosis.

Synonyms: Cohesin complex, incomplete (Rec8, Crest)
Functions: M phase; mitotic nuclear division; chromosome segregation; DNA binding; chromosome organization; chromosome
Purification: anti bait coimmunoprecipitation
Reference: PMID 15870106

Subunits (2):
- Rec8 (REC8 meiotic recombination protein): Meiotic recombination protein REC8 homolog
- Ss18l1 (SS18, nBAF chromatin remodeling complex subunit like 1): Calcium-responsive transactivator
